CABS1 (Homo sapiens): relations recorded in Comparative Toxicogenomics Database
Gene-to-gene relations here were derived automatically, often by joining two papers through a shared chemical. They need not mean that one gene acts on the other.

CABS1 has its expression controlled by NOG [PMID 27188386].
CABS1 is affected by CGP 52608 [PMID 28238834]; aflatoxin B1 [PMID 22100608]; benzo[a]pyrene [PMID 27901495]; dorsomorphin [PMID 27188386]; valproic acid [PMID 26272509, 27188386]; vorinostat [PMID 27188386].
CABS1 is in a complex with RORA.